Schematic diagram of the anthocyanin biosynthetic pathway in Arabidopsis thaliana
High Ambient Temperature Represses Anthocyanin Biosynthesis through Degradation of HY5. Sara Kim, et al. Front Plant Sci. 2017;8:1787. PMC5655971, F1

Schematic diagram of the anthocyanin biosynthetic pathway in Arabidopsis thaliana. PAL, phenylalanine ammonia lyase; C4H, cinnamate 4-hydroxylase; 4CL, 4-coumaroyl: CoA-ligase; CHS, chalcone synthase; CHI, chalcone isomerase; F3H, flavanone 3-hydroxylase; F3′H, flavonoid 3′-hydroxylase; DFR, dihydroflavonol reductase; LDOX, leucoanthocyanidin dioxygenase; UF3GT, UDP-glucose flavonoid 3-O-glucosyltransferase; AAT, anthocyanin acyltransferase.

Candidate Homo sapiens genes, from OCR of the figure and alias matching: SERPINA1, LYST
